NPY4R (Homo sapiens): relations recorded in Comparative Toxicogenomics Database
This database curates links between chemicals and genes. Its gene-to-gene pairs are inferred by rule, often only because both genes are linked to the same chemical, so the cited papers may not show a direct effect.

NPY4R has its expression controlled by INS [PMID 28628672].
NPY4R is affected by 3-isobutyl-1-methyl-7H-xanthine [PMID 28628672]; CGP 52608 [PMID 28238834]; Licochalcone B [PMID 33647349]; N(alpha)-methyl-L-tryptophan [PMID 31054353]; Pancreatic polypeptide; aflatoxin B1 [PMID 27153756, 32234424]; benzo[a]pyrene [PMID 27901495, 32234424]; bisphenol F [PMID 28628672]; dexamethasone [PMID 28628672]; endocannabinoid [PMID 30102254]; indometacin [PMID 28628672]; sulforaphane [PMID 31838189].
NPY4R is in a complex with RORA.